Pathway figure: Metabolic reprogramming during microbial infection of arthropod vectors
Paper: Immunometabolism in Arthropod Vectors: Redefining Interspecies Relationships. Sourabh Samaddar, et al. Trends Parasitol. ;36(10):807-815. PMC7897511, F4

Caption: Pathogenic interactions (parasitism) cause degradation of proteins and nucleic acids in the arthropod vector. Intermediate metabolites direct metabolic regulators, such as transcription factors and hormones, to increase pathogenic immune responses. Enhanced glycolysis (blue) and downregulation of oxidative phosphorylation (gray) enhances pyruvate availability for conversion into lactate. Increased glycolytic intermediates (glucose-6-phosphate or G-6-P) feed into the pentose phosphate pathway (PPP) to provide ribose sugars for anabolic processes. Mutualism increases mitochondrial activity and drives the energy towards lipid catabolism. Lipids are broken down into fatty acids (blue), which reduce competition for energy and drives interspecies relationships towards mutualism. Red depicts parasitism and green depicts mutualism. Metabolic pathways depicted in gray arrows are less utilized during parasitism and mutualism, respectively. Conversely, metabolic pathways depicted in white arrows are increasingly utilized during these interspecies relationships. Dotted lines indicate intermediate metabolites not shown. This figure was created according to the principles and tenets of ecology and evolutionary biology and based on an empirical framework of metabolic supply and demand observed in mammals [, –, , ]. Metabolic outcomes were then transposed to a conceptual outline in arthropod vector-microbial interactions.
